DMTF1
Type: protein
Organism: Homo sapiens
Identifier: Q9Y222
Protein name: Cyclin-D-binding Myb-like transcription factor 1

Targets:
1. DMTF1 increases the expression of ADM by transcriptional regulation (indirect). PMID 19816943
2. DMTF1 increases the expression of AREG by transcriptional regulation. PMID 19816943
3. DMTF1 increases the expression of BCL3 by transcriptional regulation (indirect). PMID 19816943
4. DMTF1 increases the expression of DSPP by transcriptional regulation. PMID 23349460
5. DMTF1 increases the expression of EGR1 by transcriptional regulation. PMID 19816943
6. DMTF1 increases the expression of JUNB by transcriptional regulation. PMID 19816943
7. DMTF1 increases the expression of MBD1 by transcriptional regulation (indirect). PMID 19816943
8. DMTF1 increases the expression of THBS1 by transcriptional regulation. PMID 19816943
9. DMTF1 represses the expression of ECT2 by transcriptional regulation (indirect). PMID 19816943
10. DMTF1 represses the expression of GAS1 by transcriptional regulation (indirect). PMID 19816943